Pathway figure: AhR activation contributes to alterations in mitochondrial metabolism as does suppressed pineal melatonin
Paper: Aryl Hydrocarbon Receptor Role in Co-Ordinating SARS-CoV-2 Entry and Symptomatology: Linking Cytotoxicity Changes in COVID-19 and Cancers; Modulation by Racial Discrimination Stress. George Anderson, et al. Biology (Basel). 2020 Sep;9(9):249. PMC7564943, Figure 3
Automatic matches of the figure's words to Homo sapiens gene names (unchecked): AANAT, ASMT, PDC, AHR, BMAL1, AIR, SOD2, MT-CO2

Caption: AhR activation contributes to alterations in mitochondrial metabolism as does suppressed pineal melatonin. By increasing CYP1B1 and suppressing 14-3-3, AhR activation lowers mitochondrial and cytoplasmic melatonin, thereby decreasing sirtuins and superoxide dismutase (SOD)2, contributing to suboptimal mitochondrial function. The decrease in circadian pineal melatonin in the aged, as well as from increased cytokines and gut permeability, lowers Bmal1 induction, which is crucial to upregulating pyruvate dehydrogenase complex (PDC) and its conversion of pyruvate to acetyl-CoA. Acetyl-CoA is a necessary co-substrate of AANAT and therefore for the initiation of the melatonergic pathway. The release of melatonin by cells of the ‘cytokine storm’ is necessary for their switch to a quiescent/phagocytic phenotype and this seem co-ordinated with SPMs induction. Acetyl-CoA is necessary for optimized oxidative phosphorylation (OXPHOS) and tricarboxylic acid (TCA) cycle ATP production. Acetyl-CoA also inhibits the COX2/PGE2/EP4 pathway that underpins exhaustion and is necessary for the increase in glycolysis that is required for anti-viral cells to become activated. The AhR and pineal melatonin act to regulate immune cell metabolism, activity and response to viral infection.
